Curated chemical-gene interactions, Comparative Toxicogenomics Database
Organism: Rattus norvegicus

The compound results in decreased expression of protein:
- Il6 (PMID 15705788)

Compound: azaspirane (MeSH C099015)
